Caption: Divergence in the de novo purine biosynthetic pathway. Humans convert AIR to CAIR using the enzyme AIR carboxylase with CO2 as the one-carbon source (top). Microbes convert AIR to N5-CAIR using the enzyme N5-CAIR synthetase and HCO3− as the one-carbon source along with ATP. The conversion of N5-CAIR to CAIR is conducted by the enzyme N5-CAIR mutase (bottom).
Paper: Isatins Inhibit N5-CAIR Synthetase by a Substrate Depletion Mechanism. Cale C. Streeter, et al. Biochemistry. ;58(17):2260-2268. PMC7018488, F1
Pathway figure: Divergence in the de novo purine biosynthetic pathway
